Relations of Homo sapiens NDUFS6 in Recon X, through Pathway Commons
These relations were computed from reaction records, so a cited paper may support only one of the underlying steps.

NDUFS6 catalyses a step that follows the step catalysed by ABAT [PMID 2925663, 7721088, 8155713, 8269919, 8786138, 9417993 and 1 more]; ALDH1B1 [PMID 7180843, 10453733, 11047755, 19185523, 19185524]; ALDH2 [PMID 7180843, 10453733, 11047755, 19185523, 19185524]; ALDH3A2 [PMID 7180843, 10453733, 11047755, 19185523, 19185524]; ALDH7A1 [PMID 7180843, 10453733, 11047755, 19185523, 19185524]; ALDH9A1 [PMID 7180843, 10453733, 11047755, 19185523, 19185524]; CFAP410 [PMID 340460, 2115809, 2923620, 3338458, 7180843, 8401296 and 8 more]; COQ3 [PMID 1965190, 7180843, 7380842, 10777520, 11051212, 19185523 and 1 more]; ENTPD1 [PMID 3081514, 7180843, 19185523, 19185524]; ENTPD3 [PMID 3081514, 7180843, 19185523, 19185524]; ENTPD8 [PMID 3081514, 7180843, 19185523, 19185524]; LEFTY1 [PMID 3597357, 7180843, 9214289, 19185523, 19185524]; MARK1 [PMID 340460, 2115809, 2923620, 3338458, 7180843, 8401296 and 8 more]; PFKL [PMID 340460, 2115809, 2923620, 3338458, 7180843, 8401296 and 8 more]; PFKM [PMID 340460, 2115809, 2923620, 3338458, 7180843, 8401296 and 8 more]; PFKP [PMID 340460, 2115809, 2923620, 3338458, 7180843, 8401296 and 8 more]; PYCR1 [PMID 3597357, 7180843, 9214289, 19185523, 19185524]; PYCR2 [PMID 3597357, 7180843, 9214289, 19185523, 19185524]; PYCR3 [PMID 3597357, 7180843, 9214289, 19185523, 19185524]; VNN1 [PMID 7180843, 10453733, 11047755, 19185523, 19185524]; VNN2 [PMID 7180843, 10453733, 11047755, 19185523, 19185524]; VNN3P [PMID 7180843, 10453733, 11047755, 19185523, 19185524].
NDUFS6 catalyses a step that precedes the step catalysed by ABAT [PMID 2925663, 7721088, 8155713, 8269919, 8786138, 9417993 and 1 more]; ALDH1B1 [PMID 7180843, 10453733, 11047755, 19185523, 19185524]; ALDH2 [PMID 7180843, 10453733, 11047755, 19185523, 19185524]; ALDH3A2 [PMID 7180843, 10453733, 11047755, 19185523, 19185524]; ALDH7A1 [PMID 7180843, 10453733, 11047755, 19185523, 19185524]; ALDH9A1 [PMID 7180843, 10453733, 11047755, 19185523, 19185524]; CFAP410 [PMID 340460, 2115809, 2923620, 3338458, 7180843, 8401296 and 8 more]; ENTPD1 [PMID 3081514, 7180843, 19185523, 19185524]; ENTPD3 [PMID 3081514, 7180843, 19185523, 19185524]; ENTPD8 [PMID 3081514, 7180843, 19185523, 19185524]; LEFTY1 [PMID 3597357, 7180843, 9214289, 19185523, 19185524]; MARK1 [PMID 340460, 2115809, 2923620, 3338458, 7180843, 8401296 and 8 more]; PFKL [PMID 340460, 2115809, 2923620, 3338458, 7180843, 8401296 and 8 more]; PFKM [PMID 340460, 2115809, 2923620, 3338458, 7180843, 8401296 and 8 more]; PFKP [PMID 340460, 2115809, 2923620, 3338458, 7180843, 8401296 and 8 more]; PYCR1 [PMID 3597357, 7180843, 9214289, 19185523, 19185524]; PYCR2 [PMID 3597357, 7180843, 9214289, 19185523, 19185524]; PYCR3 [PMID 3597357, 7180843, 9214289, 19185523, 19185524]; VNN1 [PMID 7180843, 10453733, 11047755, 19185523, 19185524]; VNN2 [PMID 7180843, 10453733, 11047755, 19185523, 19185524]; VNN3P [PMID 7180843, 10453733, 11047755, 19185523, 19185524].
NDUFS6 controls consumption of 4-Aminobutanoate [PMID 2925663, 8155713, 8269919, 8786138, 9417993]; 4-ammoniobutanal [PMID 2925663, 8155713, 8269919, 8786138, 9417993]; coenzyme Q10 [PMID 7180843, 9878551, 11695836, 12231006, 12837546, 14741580 and 5 more].
NDUFS6 controls production of 4-Aminobutanoate [PMID 2925663, 8155713, 8269919, 8786138, 9417993]; 4-ammoniobutanal [PMID 2925663, 8155713, 8269919, 8786138, 9417993]; ubiquinol-10 [PMID 7180843, 19185523, 19185524].
NDUFS6 is in a complex with NDUFA1 [PMID 12611891, 14681455, 16756485, 16828051, 24344204, 30030361]; NDUFA10 [PMID 12611891, 14681455, 16756485, 16828051, 17438127, 24344204 and 1 more]; NDUFA11 [PMID 12611891, 14681455, 15317750, 16756485, 16828051, 24344204 and 1 more]; NDUFA12 [PMID 12611891, 14681455, 15317750, 16756485, 16828051, 24344204 and 1 more]; NDUFA13 [PMID 12611891, 14681455, 15317750, 16756485, 16828051, 24344204 and 1 more]; NDUFA2 [PMID 12611891, 14681455, 15317750, 16756485, 16828051, 24344204 and 1 more]; NDUFA3 [PMID 12611891, 14681455, 16756485, 16828051, 24344204, 30030361]; NDUFA4 [PMID 12611891]; NDUFA5 [PMID 12611891, 14681455, 15317750, 16756485, 16828051, 24344204 and 1 more]; NDUFA6 [PMID 12611891, 14681455, 16756485, 16828051, 24344204, 30030361]; NDUFA7 [PMID 12611891, 14681455, 15317750, 16756485, 16828051, 24344204 and 1 more]; NDUFA8 [PMID 12611891, 14681455, 16756485, 16828051, 24344204, 30030361]; NDUFA9 [PMID 12611891, 14681455, 16756485, 16828051, 17438127, 24344204 and 1 more]; NDUFAB1 [PMID 12611891, 14681455, 16756485, 16828051, 24344204, 30030361]; NDUFB1 [PMID 12611891, 14681455, 16756485, 16828051, 24344204, 30030361]; NDUFB10 [PMID 12611891, 14681455, 16756485, 16828051, 24344204, 30030361]; NDUFB2 [PMID 12611891, 14681455, 16756485, 16828051, 24344204, 30030361]; NDUFB3 [PMID 12611891, 14681455, 16756485, 16828051, 24344204, 30030361]; NDUFB4 [PMID 12611891, 14681455, 16756485, 16828051, 24344204, 30030361]; NDUFB5 [PMID 12611891, 14681455, 16756485, 16828051, 24344204, 30030361]; NDUFB6 [PMID 12611891, 14681455, 16756485, 16828051, 24344204, 30030361]; NDUFB7 [PMID 12611891, 14681455, 16756485, 16828051, 24344204, 30030361]; NDUFB8 [PMID 12611891, 14681455, 16756485, 16828051, 17438127, 24344204 and 1 more]; NDUFB9 [PMID 12611891, 14681455, 16756485, 16828051, 24344204, 30030361]; NDUFC1 [PMID 12611891, 14681455, 16756485, 16828051, 24344204, 30030361].
NDUFS6 is in a complex with NDUFC2 [PMID 12611891, 14681455, 16756485, 16828051, 24344204, 30030361]; NDUFS1 [PMID 12611891, 14681455, 15317750, 16756485, 16828051, 17438127 and 2 more]; NDUFS2 [PMID 12611891, 14681455, 15317750, 16756485, 16828051, 17438127 and 2 more]; NDUFS3 [PMID 12611891, 14681455, 15317750, 16756485, 16828051, 24344204 and 1 more]; NDUFS4 [PMID 12611891, 14681455, 15317750, 16756485, 16828051, 17438127 and 2 more]; NDUFS5 [PMID 12611891, 14681455, 16756485, 16828051, 24344204, 30030361]; NDUFS7 [PMID 12611891, 14681455, 15317750, 16756485, 16828051, 17438127 and 2 more]; NDUFS8 [PMID 12611891, 14681455, 15317750, 16756485, 16828051, 24344204 and 1 more]; NDUFV1 [PMID 12611891, 14681455, 15317750, 16756485, 16828051, 17438127 and 2 more]; NDUFV2 [PMID 12611891, 14681455, 15317750, 16756485, 16828051, 17438127 and 2 more]; NDUFV3 [PMID 12611891, 14681455, 15317750, 16756485, 16828051, 17438127 and 2 more]; TUSC3.